A compound

Properties
- Formula: C22H22O12
- Exact mass: 478.1111
- Mol weight: 478.40

Classification
- Dietary phytochemicals [br08012.html] > Flavonoids

This compound is Isorhamnetin 3-O-glucoside.
KEGG compound C22589
Also called: Isorhamnetin-3-O-beta-D-glucoside

Cross-references
- CAS: 5041-82-7
- PubChem: 497619948
